# (+)-maackiain:NADP+ 2'-oxidoreductase
KEGG reaction R07748

[Equation]
(+)-Sophorol + NADPH + H+ <=> (+)-Maackiain + NADP+ + H2O

[Compounds]
- H2O (C00001, H2O)
- NADPH (C00005, C21H30N7O17P3)
- NADP+ (C00006, C21H29N7O17P3)
- H+ (C00080, H)
- (+)-Sophorol (C16227, C16H12O6)
- (+)-Maackiain (C16229, C16H12O5)

[Substrate-product pairs]
- NADPH / NADP+ (RC00001)
- (+)-Sophorol / (+)-Maackiain (RC01853)

[Pathways]
- Isoflavonoid biosynthesis (map00943)
- Biosynthesis of secondary metabolites (map01110)
